Target: RAB11FIP3
Organism: Homo sapiens
Identifier: O75154
Protein name: Rab11 family-interacting protein 3

Regulation collected from pathway and interaction resources:
- CDK1 (Cyclin-dependent kinase 1) activates RAB11FIP3 [PhosphoSite, RLIMS-P, SIGNOR, dbPTM, iPTMnet; PMID 22401586]
- Phosphorylation at Ser102 by CDK1 [PhosphoSite, RLIMS-P, SIGNOR, dbPTM; PMID 22401586]
- Binding partners, no direction known: ARF4 [DIP, HPRD; PMID 26258637, 10593962, 11481332]; ARF5 [HINT, HPRD; PMID 16148947, 17030804, 18685082, 10593962, 11535061]; ARF6 [HINT, HPRD; PMID 16148947, 17030804, 18685082, 11535061]; RAB11A [DIP, HINT, HPRD, IntAct, Lit-BM-17, SPIKE, Wang; PMID 17030804, 24876499, 26258637, 11495908, 16148947, 17007872, 18511905, 18685082, 19327867, 11481332]; RAB11B [HPRD, Wang; PMID 11481332]; RAB11FIP3 [DIP, HINT; PMID 26258637, 17007872, 17030804, 24876499]; RAB11FIP4 [HINT, HPRD; PMID 12470645, 33961781]; RAB3IP [DIP, HINT, IntAct; PMID 26258637]; RACGAP1 [IntAct, SPIKE; PMID 18511905]

Intercellular roles and location: intracellular